Olfr1385 (MGI:MGI:3031219)
Organism: Mus musculus
Type: Gene Ontology causal activity model

Annotated activities:
- Or2y1 acts causally upstream of or within sensory perception of smell [sequence alignment: PMID 14611657]
- Or2y1 acts causally upstream of or within G protein-coupled receptor signaling pathway [sequence alignment: PMID 14611657]
- Or2y1 has olfactory receptor activity [sequence alignment: PMID 14611657]
Other statements:
- Or2y1 (located in membrane) [sequence alignment: PMID 14611657]